Ligand: dynorphin B
Type: peptide

Targets:
- δ receptor [OPRD1] (agonist, full agonist; pKi 7.8; human; PMID 9686407)
- κ receptor [Oprk1] (agonist, full agonist; pKi 9.5; rat; PMID 8234341)
- κ receptor [Oprk1] (agonist, full agonist; pIC50 10.0; mouse; PMID 8393575)
- κ receptor [OPRK1] (agonist, partial agonist; pKi 8.1-9.9; human; PMID 9686407, 7624359)
- μ receptor [OPRM1] (agonist, full agonist; pKi 8.5; human; PMID 9686407)